Organism: Mus musculus
Source: miRTarBase
Content: experimentally tested microRNA to target interactions; genes are those of the organism named

Repressed targets with strong evidence (1):
- Pten (phosphatase and tensin homolog): Luciferase reporter assay; PMID 25587068

Weak evidence from HITS-CLIP, PMID 21258322 (5):
Eid1, Chek2, Opa3, Crtc3, Hbp1

Weak evidence from HITS-CLIP, PMID 23142080 (4):
Bmp2 Cytip Gli3 Gypa

Weak evidence from HITS-CLIP, PMID 23597149 (1):
- Ddx19b (DEAD box helicase 19b)

Weak evidence from HITS-CLIP, PMID 25083871 (5):
- Nufip2 (nuclear FMR1 interacting protein 2)
- Ptdss1 (phosphatidylserine synthase 1)
- Lap3 (leucine aminopeptidase 3)
- Sfxn2 (sideroflexin 2)
- Atp2b2 (ATPase, Ca++ transporting, plasma membrane 2)

microRNA: mmu-miR-687
